Organism: Bacillus subtilis 168
Source: SubtiWiki functional category

Genes and their functions:
- cspD (BSU_21930): RNA chaperone
   product: cold shock protein
- greA (BSU_27320): transcription elongation
   product: transcription elongation factor
   reaction: resolves stalled RNA polymerase at promoter or promoter-proximal regions; required for repair of DNA lesions during growth [PMID 32041798]; promotes error-prone DNA repair during stress to promote genetic diversity [PMID 32041798]
   localization: uniformly distributed throughout the nucleoid [PMID 16707701, 21515770]
- helD (BSU_33450): transcription
   product: ATP-dependent transcription recycling factor
   EC: 3.6.4.12
   reaction: removes nucleic acids from the active site of RNA polymerase, and induces a large conformational change in the primary channel of RNA polymerase leading to removal and recycling of the stalled polymerase [PMID 33339820]
   localization: cytoplasm (according to UniProt)
- mfd (BSU_00550): promotes strand-specific DNA repair by displacing
   product: transcription-repair coupling factor
   EC: 3.6.4.-
   reaction: promotes strand-specific DNA repair by displacing RNA polymerase stalled at a nucleotide lesion and directing the (A)BC excinuclease to RNA damage site; is required for roadblock transcription repression by transcription factors with binding sites downstream of the promoter (as for ccpA [PMID 9535092] and codY [PMID 21699902]); required for the processing of genetic damage during sporulation [PMID 24118570]; required for repair of DNA lesions during growth [PMID 32041798]; promotes error-prone DNA repair during stress to promote genetic diversity [PMID 32041798]; couples transcription to nucleotide excision repair (NER) to eliminate DNA distorting lesions during sporulation [PMID 33510358]
   localization: cytoplasm (according to UniProt)
- nusA (BSU_16600): transcription
   product: transcription termination factor
   reaction: stimulates transcription termination at weak intrinsic terminators [PMID 27571753]
   localization: cytoplasm (according to UniProt)
   essential: yes
- nusB (BSU_24320): stable RNA transcription
   product: antitermination factor
- nusG (BSU_01010): transcription
   product: sequence-specific RNA polymerase termination factor
   reaction: binds to the non-template DNA within the paused transcription bubble [PMID 26742846]; shifts RNA polymerase to the posttranslocation register and induces pausing at 1,600 sites containing a consensus TTNTTT motif in the nontemplate DNA strand within the paused transcription bubble [PMID 32817529]; facilitate transcription termination at 88% of the 1400 identified intrinsic terminators [PMID 33835023]; stimulates a sequence-specific pause that assists in the completion of suboptimal terminator hairpins with weak terminal A-U and G-U base pairs at the bottom of the stem [PMID 33835023]
   localization: cytoplasm (according to UniProt)
- rho (BSU_37080): transcriptional termination
   product: transcriptional termination protein
   reaction: binds to RNA sites (rut sites) to facilitate transcription termination (see Table S4 of Delaleau et al. for a list of all 600 rut sites) [PMID 40808302]; prevents the formation of antiterminator-like RNA structures that could otherwise compete with the terminator hairpin [PMID 36154805]

The category is: Transcription elongation/ termination

Parent categories: Information processing > RNA synthesis and degradation > Transcription
